Compound: Gnetin A
KEGG compound C10260

## Properties
* Formula: C28H22O6
* Exact mass: 454.1416
* Mol weight: 454.47

## Classification
* Phytochemical compounds > Shikimate / acetate-malonate pathway derived compounds > Stilbenoids > Stilbenoid dimers, stilbenoid oligomers and bis(bibenzyl)s

## Cross-references
* CAS: 82084-87-5
* PubChem: 12446
* ChEBI: 5511
* KNApSAcK: C00002883
* J-GLOBAL: J2.772.128A
